Pathway: Vitamin-D Metabolism
Organism: Homo sapiens
SIGNOR pathway: SIGNOR-VDM

Vitamin D can be either be obtained from nutrition or synthesised by our body in a reaction that requires Ultraviolet radiation. Ultraviolet radiation results in the conversion of 7-dehydrocholesterol to pre–vitamin D, which isomerizes to vitamin D in the skin. Vitamin D–binding protein transports vitamin D to the liver, where it undergoes 25-hydroxylation by CYP2R1. CYP27B1 further hydroxylates 25-hydroxyvitamin D, resulting in the formation of the active hormone 1,25-dihydroxyvitamin D.

Causal relations, from stimulus to outcome:
- Food intake (phenotype) [extracellular] up-regulates the quantity of vitamin D (small molecule) (indirect).
  Evidence (PMID 30080183; Homo sapiens): Ultraviolet radiation results in the conversion of 7-dehydrocholesterol to pre-vitamin D, which isomerizes to vitamin D in the skin. Vitamin D can also be obtained from nutrition.
- cholesta-5,7-dien-3beta-ol (small molecule) up-regulates the quantity of calciol (small molecule) as its precursor.
  Evidence (PMID 30080183; Homo sapiens, skin): Ultraviolet radiation results in the conversion of 7-dehydrocholesterol to pre-vitamin D, which isomerizes to vitamin D in the skin
- CYP27B1 (25-hydroxyvitamin D-1 alpha hydroxylase, mitochondrial) up-regulates the quantity of calcitriol (small molecule) by chemical modification.
  Evidence (PMID 12050193; Homo sapiens, kidney): The rate-limiting, hormonally regulated step in the biological activation of vitamin D is its 1alpha-hydroxylation to 1,25-dihydroxyvitamin D [1,25-(OH)(2)D] in the kidney, catalyzed by the mitochondrial cytochrome P450 enzyme, P450c1alpha.
- GC (Vitamin D-binding protein) up-regulates the quantity of vitamin D (small molecule) by relocalization.
  Evidence (PMID 30080183; Homo sapiens, liver): Vitamin D-binding protein transports vitamin D to the liver, where it undergoes 25-hydroxylation by CYP2R1. CYP27B1 further hydroxylates 25-hydroxyvitamin D at the 1-alpha position, resulting in the formation of the active hormone 1,25-dihydroxyvitamin D.
- CYP24A1 (1,25-dihydroxyvitamin D(3) 24-hydroxylase, mitochondrial) up-regulates the quantity of propan-2-ol (small molecule) by chemical modification.
  Evidence (PMID 30080183): Homozygous mutations in the vitamin D 24-hydroxylase CYP24A1, the major enzyme responsible for inactivation of 25-hydroxyvitamin D and 1,25-dihydroxyvitamin D, lead to idiopathic infantile hypercalcemia (IIH).
- CYP24A1 up-regulates the quantity of calcitetrol (small molecule) by chemical modification.
  Evidence (PMID 30080183): Homozygous mutations in the vitamin D 24-hydroxylase CYP24A1, the major enzyme responsible for inactivation of 25-hydroxyvitamin D and 1,25-dihydroxyvitamin D, lead to idiopathic infantile hypercalcemia (IIH).
- CYP2R1 (Vitamin D 25-hydroxylase) down-regulates the quantity of vitamin D (small molecule) by chemical modification.
  Evidence (PMID 30080183; Homo sapiens, liver): Vitamin D-binding protein transports vitamin D to the liver, where it undergoes 25-hydroxylation by CYP2R1. CYP27B1 further hydroxylates 25-hydroxyvitamin D at the 1-alpha position, resulting in the formation of the active hormone 1,25-dihydroxyvitamin D.
- CYP2R1 up-regulates the quantity of calcidiol (small molecule) by chemical modification.
  Evidence (PMID 30080183; Homo sapiens, liver): Vitamin D-binding protein transports vitamin D to the liver, where it undergoes 25-hydroxylation by CYP2R1. CYP27B1 further hydroxylates 25-hydroxyvitamin D at the 1-alpha position, resulting in the formation of the active hormone 1,25-dihydroxyvitamin D.
- UVB radiation (stimulus) up-regulates the quantity of calciol (small molecule) by chemical modification.
  Evidence (PMID 30080183; Homo sapiens, skin): Ultraviolet radiation results in the conversion of 7-dehydrocholesterol to pre-vitamin D, which isomerizes to vitamin D in the skin
- calcitriol (small molecule) up-regulates the quantity of calcitetrol (small molecule) as its precursor.
  Evidence (PMID 30080183): Homozygous mutations in the vitamin D 24-hydroxylase CYP24A1, the major enzyme responsible for inactivation of 25-hydroxyvitamin D and 1,25-dihydroxyvitamin D, lead to idiopathic infantile hypercalcemia (IIH).
- calcitriol (small molecule) up-regulates the quantity of propan-2-ol (small molecule) as its precursor.
  Evidence (PMID 30080183): Homozygous mutations in the vitamin D 24-hydroxylase CYP24A1, the major enzyme responsible for inactivation of 25-hydroxyvitamin D and 1,25-dihydroxyvitamin D, lead to idiopathic infantile hypercalcemia (IIH).
- calcidiol (small molecule) up-regulates the quantity of calcitriol (small molecule) as its precursor.
  Evidence (PMID 12050193; Homo sapiens, kidney): The rate-limiting, hormonally regulated step in the biological activation of vitamin D is its 1alpha-hydroxylation to 1,25-dihydroxyvitamin D [1,25-(OH)(2)D] in the kidney, catalyzed by the mitochondrial cytochrome P450 enzyme, P450c1alpha.
- vitamin D (small molecule) up-regulates the quantity of calcidiol (small molecule) as its precursor.
  Evidence (PMID 30080183; Homo sapiens, liver): Vitamin D-binding protein transports vitamin D to the liver, where it undergoes 25-hydroxylation by CYP2R1. CYP27B1 further hydroxylates 25-hydroxyvitamin D at the 1-alpha position, resulting in the formation of the active hormone 1,25-dihydroxyvitamin D.
- calciol (small molecule) up-regulates the quantity of vitamin D (small molecule) as its precursor.
  Evidence (PMID 30080183; Homo sapiens, skin): Ultraviolet radiation results in the conversion of 7-dehydrocholesterol to pre-vitamin D, which isomerizes to vitamin D in the skin

Genes: CYP24A1, CYP27B1, CYP2R1, GC